Trp catabolism
The Biosynthetic Pathways for Shikimate and Aromatic Amino Acids in Arabidopsis thaliana. Vered Tzin, et al. Arabidopsis Book. 2010;8:e0132. PMC3244902, F10

Trp catabolism. Only the first enzymes involved in several secondary metabolism pathways derived from Trp are indicated. The numbers within the Trp catabolism pathway indicate: 1) the indole-3-acetaldoxime (IAOx) pathway catalyzed by two cytochrome P450s (CYP79B2 and CYP79B3); 2) the tryptamine (YUCCA) pathway catalyzed by Trp decarboxylase (TDC); 3) the indole-3-pyruvate (IPyA) pathway catalyzed by Trp aminotransferase (TAA); and 4) the indoleacetamide (IAM) pathway which initiates directly from Trp via either IAOx or indole-3-acetonitrile (IAN).

Automatic matches of the figure's words to Homo sapiens gene names (unchecked): TYRP1
